NR1D2
Organism: Homo sapiens
Identifier: Q14995
Protein name: Nuclear receptor subfamily 1 group D member 2

Regulation collected from pathway and interaction resources:
- AR (Androgen receptor) regulates transcription of NR1D2 [HTRIdb; PMID 20610535]
- RORA (Nuclear receptor ROR-alpha) induces transcription of NR1D2 [ExTRI, NTNU.Curated; PMID 21818335]
- Transcription factors without a cited paper, each regulates transcription of NR1D2: BMAL1, CLOCK [TFe, DoRothEA confidence A]
- Binding partners, no direction known: NCOR1 [HINT, HPRD, SPIKE; PMID 33571111, 9611234, 8948627, 9482666, 16713569]; NR1D1 [HINT, HPRD; PMID 33961781, 15604093]

Intercellular roles and location: intracellular
SIGNOR pathways: Circadian clock